SS18
Organism: Homo sapiens

Complexes listed under this subunit:
SS18 x4 [PDB; PDB:7vrb]
SS18/MLLT10: MLLT10, SS18 [SIGNOR]